Causal activity model. Organism: Mus musculus.

1. activity of Blvra [PMID 30952817]
   is causally upstream of or within step 2 (gene expression) [PMID 30952817]
2. gene expression
   input: C5ar1 [PMID 30952817]; Ccl5 [PMID 30952817]; Cxcl10 [PMID 30952817]
   occurs in: macrophage [PMID 30952817]
   part of: response to lipopolysaccharide [PMID 30952817]
3. activity of Blvra [PMID 30952817]
   is causally upstream of or within response to lipopolysaccharide [PMID 30952817]
4. activity of Blvra [PMID 30952817]
   is causally upstream of or within complement component C5a signaling pathway [PMID 30952817]
5. activity of Blvra [PMID 30952817]
   is causally upstream of or within step 6 (chemotaxis) [PMID 30952817]
6. chemotaxis
   occurs in: macrophage [PMID 30952817]
   part of: response to lipopolysaccharide [PMID 30952817]
7. activity of Blvra [PMID 30952817]
   is causally upstream of or within step 8 (inflammatory response) [PMID 30952817]
8. inflammatory response
   occurs in: macrophage [PMID 30952817]

Gene products: Blvra, C5ar1, Ccl5, Cxcl10

Model: Blvra mouse PMID:30952817